Relations of Homo sapiens FCRLB in Comparative Toxicogenomics Database, through Pathway Commons
Gene-to-gene relations here were derived automatically, often by joining two papers through a shared chemical. They need not mean that one gene acts on the other.

FCRLB is affected by 17beta-estradiol [PMID 22574217, 31614463]; Arsenic [PMID 25304211]; CGP 52608 [PMID 28238834]; S-(1,2-dichlorovinyl)-L-cysteine [PMID 35811015]; aflatoxin B1 [PMID 27153756]; benzo[a]pyrene [PMID 27901495]; bisphenol A [PMID 24586524, 25181051, 31601247, 31715268]; cobalt dichloride [PMID 23052192]; cyclosporin A [PMID 27989131]; ethyl methanesulfonate [PMID 23649840]; fulvestrant [PMID 31601247]; lipopolysaccharide [PMID 35811015]; methyl methanesulfonate [PMID 23649840]; niclosamide [PMID 36318118]; sodium arsenite [PMID 21457566]; temozolomide [PMID 31758290].
FCRLB is in a complex with RORA.